Ghdc (MGI:MGI:1931556)
Organism: Mus musculus
Type: Gene Ontology causal activity model

Other statements:
- Ghdc (located in endoplasmic reticulum) [PMID 11735219]